CDK16: innate immunity interactions
Curated in InnateDB. Organism: Homo sapiens.

APP interacts with CDK16 (physical association). protein array, PMID 21832049